Candidate Homo sapiens genes, from OCR of the figure and alias matching: PDGFRA, EGFR, NINJ2
Candidate Mus musculus genes, from OCR of the figure and alias matching: Pdgfra, Egfr, Ninj2

Caption: The proposed signaling pathway of the study.
Paper: Ninjurin 2 overexpression promotes human colorectal cancer cell growth in vitro and in vivo. Gang Li, et al. Aging (Albany NY). 2019 Oct 15;11(19):8526-8541. PMC6814613, F8
Pathway figure: Proposed signaling pathway of the study
